Ortholog: Thogotovirus envelope glycoprotein
KEGG ortholog K24591
Symbol: GP

## Functional classification
* KEGG Orthology (KO) > Brite Hierarchies > Viral protein families > Viral proteins
* KEGG Orthology (KO) > Brite Hierarchies > Viral protein families > Viral fusion proteins
* Viral proteins > -ssRNA viruses > Thogotovirus
* Viral fusion proteins > Class III fusion proteins > Orthomyxoviridae

## References
* Morse MA et al. The glycoprotein of Thogoto virus (a tick-borne orthomyxo-like virus) is related to the baculovirus glycoprotein GP64. Virology 186:640-6 (1992) PMID:1733105
